DRD5-mediated signaling via G-alpha-s ("stimulatory", activating adenylate cyclase) following activation by dopamine (Human).
GO-CAM causal activity model. Organism: Homo sapiens.
Gene products: ADCY6, DRD5, GNAS

Steps, upstream to downstream:
1. dopamine neurotransmitter receptor activity, coupled via Gs, enabled by DRD5 [PMID 37221270]
   input: GNAS [PMID 37221270]; dopaminium(1+) [PMID 33571432]
   occurs in: plasma membrane [PMID 10531415]
   part of: adenylate cyclase-activating dopamine receptor signaling pathway [PMID 37221270]
   directly positively regulates (+) step 2 (GNAS G protein activity) [PMID 37963465]

2. G protein activity, enabled by GNAS [PMID 17110384]
   occurs in: cytoplasmic side of plasma membrane [PMID 12135370]
   part of: adenylate cyclase-activating dopamine receptor signaling pathway [PMID 37221270]
   directly positively regulates (+) step 3 (ADCY6 adenylate cyclase activity) [PMID 17110384]

3. adenylate cyclase activity, enabled by ADCY6 [PMID 17916776, PMID 23842570]
   output: 3',5'-cyclic AMP [PMID 17916776, PMID 23842570]
   part of: adenylate cyclase-activating G protein-coupled receptor signaling pathway [PMID 17110384]